Pathway: protein lipoylation via endogenous pathway
Organism: Pectobacterium atrosepticum (strain SCRI 1043 / ATCC BAA-672) (Erwinia carotovora subsp. atroseptica)

Class: Protein modification

Sub-pathway: protein N(6)-(lipoyl)lysine from octanoyl-[acyl-carrier-protein]
Step 1 of 2: Octanoyltransferase, gene lipB (ECA1298), UniProt Q6D7M7, EC 2.3.1.181
  octanoyl-[ACP] + L-lysyl-[protein] = N(6)-octanoyl-L-lysyl-[protein] + holo-[ACP] + H(+) [RHEA:17665]
  Location: Cytoplasm
  Function: Catalyzes the transfer of endogenously produced octanoic acid from octanoyl-acyl-carrier-protein onto the lipoyl domains of lipoate-dependent enzymes. Lipoyl-ACP can also act as a substrate although octanoyl-ACP is likely to be the physiological substrate.
  Evidence for the pathway: by sequence model
Step 2 of 2: Lipoyl synthase, gene lipA (ECA1297), UniProt Q6D7M8, EC 2.8.1.8
  [[Fe-S] cluster scaffold protein carrying a second [4Fe-4S](2+) cluster] + N(6)-octanoyl-L-lysyl-[protein] + 2 oxidized [2Fe-2S]-[ferredoxin] + 2 S-adenosyl-L-methionine + 4 H(+) = [[Fe-S] cluster scaffold protein] + N(6)-[(R)-dihydrolipoyl]-L-lysyl-[protein] + 4 Fe(3+) + 2 hydrogen sulfide + 2 5'-deoxyadenosine + 2 L-methionine + 2 reduced [2Fe-2S]-[ferredoxin] [RHEA:16585]
  Cofactors: [4Fe-4S] cluster
  Location: Cytoplasm
  Function: Catalyzes the radical-mediated insertion of two sulfur atoms into the C-6 and C-8 positions of the octanoyl moiety bound to the lipoyl domains of lipoate-dependent enzymes, thereby converting the octanoylated domains into lipoylated derivatives.
  Evidence for the pathway: by sequence model
